Regulon: CelR regulon
Organism: Erwinia carotovora subsp. atroseptica SCRI1043
Source: RegPrecise 3
Regulator type: Transcription factor
Regulation mode: repressor
Size: 4 genes in 1 operons
Method: comparative genomics reconstruction; positions are relative to the first gene's start codon
Biological process: Cellobiose utilization
Effector: Cellobiose-6-phosphate
Regulator family: GntR/Others
Regulator locus tag: ECA3644
Regulog: CelR - Enterobacteriales

Regulated operons:
- celC-celH-celB-celR. Sites: GCTTATGGTATGCCAAAAAT at -206 (score 5.7); CATATTGGAATTCCAATATT at -175 (score 5.6); ATTTTTGGTATGCCAAACGC at -111 (score 5.8). Genes: celC (ECA3647): PTS system, cellobiose-specific IIC component (EC 2.7.1.69); celH (ECA3646): Beta-glucosidase (EC 3.2.1.21); celB (ECA3645): PTS system, cellobiose-specific IIB component; celR (ECA3644): Predicted cellobiose utilization transcriptional repressor, GntR family.
